VPS71 (SGD:S000004505)
GO-CAM causal activity model. Organism: Saccharomyces cerevisiae S288C.

Annotated activities:
- VPS71 acts in chromatin remodeling [PMID 14645854]
- VPS71 acts in protein targeting to vacuole [PMID 12134085]
- VPS71 has nucleosome binding [PMID 16299513]
- VPS71 has zinc ion binding [PMID 30358795]
Other statements:
- VPS71 (located in nucleus) [PMID 14562095]
- VPS71 (part of Swr1 complex) [PMID 14645854]